A KEGG ortholog group

Functional classification
- KEGG Orthology (KO) > Brite Hierarchies > Protein families: metabolism > Peptidases and inhibitors
- KEGG Orthology (KO) > Brite Hierarchies > Protein families: genetic information processing > Ubiquitin system
- Enzymes > 3. Hydrolases > 3.4  Acting on peptide bonds (peptidases) > 3.4.19  Omega peptidases > 3.4.19.12  ubiquitinyl hydrolase 1
- Peptidases and inhibitors > Cysteine peptidases > Family C19: ubiquitin-specific protease family
- Ubiquitin system > Deubiquitinating enzyme (DUB) > Ubiquitin-specific proteases (UBPs) > UBP/USP

The ortholog described above: ubiquitin carboxyl-terminal hydrolase 36/42
KEGG ortholog K11855
Symbol: USP36_42
EC: 3.4.19.12

Genes in model organisms
- Homo sapiens (human): USP36, USP42
- Mus musculus (house mouse): Usp36, Usp42
- Drosophila melanogaster (fruit fly): scny
- Arabidopsis thaliana (thale cress): UBP15, UBP19, UBP25, UBP20, UBP16, UBP18, UBP21, UBP23, UBP17
- Rattus norvegicus (rat): Usp42, Usp36
- Danio rerio (zebrafish): usp36, usp42
- Schizosaccharomyces pombe (fission yeast): ubp16
- Oryza sativa japonica (Japanese rice): 4328857, 4330388, 4331000, 4339279, 4340327, 4341708, 4345840, 4347307

Cross-references
- GO: 0004843

References
- Kim YK et al. The expression of Usp42 during embryogenesis and spermatogenesis in mouse. Gene Expr Patterns 7:143-8 (2007) doi:10.1016/j.modgep.2006.06.006
